Organism: Bacillus subtilis 168
Source: SubtiWiki

Repressed targets (1):
- yirB (BSU_33029), anti-adaptor protein

Regulon: yuxN regulon
transcription repressor
Regulator gene: putative transcriptional regulator
Locus: BSU_33030
